Reaction: 3 Malonyl-CoA + 4-Coumaroyl-CoA <-> Unknown + 4 Coenzyme A + 3 CO2 (SABIO-RK)

Ruta graveolens: acridone synthase (EC 2.3.1.159), ACS2 (Q9FSC0). Source: Expanding the biosynthetic repertoire of plant type III polyketide synthases by altering starter molecule specificity (PMID 11959984).
  - Malonyl-CoA + 4-Coumaroyl-CoA => Coenzyme A + Unknown + CO2; recombinant; pH 7, 25 °C; kcat 0.0003333 s^-1, kcat/Km(4-Coumaroyl-CoA) 20.4 M^-1 s^-1, Km(4-Coumaroyl-CoA) 1.63e-05 M, concentration(Malonyl-CoA) 0.0005 M, concentration(4-Coumaroyl-CoA) 5e-07 to 0.00018 M